# RpsD regulon

Organism: Escherichia coli K-12 MG1655
Source: RegulonDB 14.5
Regulator type: regulator
Targets: 4 genes (0 activated, 4 repressed, 0 both)
Sequences: binding site in capitals, flanks in lower case

Regulated transcription units and genes:
- rpsM: rpsM, 30S ribosomal subunit protein S13
    repressor, site atgtctgtgcGTTTCCATTTGAGTATCCTGAAAACGGGCTTTTCAGCATGGAACGTacatattaaa at -48.5 from the first gene; weak evidence (inferred from direct assay; inferred from mutant phenotype; inferred from expression pattern). PMID 2443719, 3309351, 6445562
- rplQ: rplQ, 50S ribosomal subunit protein L17
    repressor, site gttttactgaGAAGGATAAGGTCATGCGCCATCGTAAGAGTGGTCGTCAACTGAACCGCAACAGCAGCCATCGCCAGGCTATGTTCCGCAATATGGCAGGTTCACTGGTtcgtcatgaa at 36.0 from the first gene; weak evidence (inferred by a human based on computational evidence). PMID 6379605
- rpsK: rpsK, 30S ribosomal subunit protein S11
    repressor, site atgtctgtgcGTTTCCATTTGAGTATCCTGAAAACGGGCTTTTCAGCATGGAACGTacatattaaa at -421.5 from the first gene; weak evidence (inferred from direct assay; inferred from mutant phenotype; inferred from expression pattern). PMID 2443719, 3309351, 6445562
- rpsD: rpsD, 30S ribosomal subunit protein S4
    repressor, site atgtctgtgcGTTTCCATTTGAGTATCCTGAAAACGGGCTTTTCAGCATGGAACGTacatattaaa at -844.5 from the first gene; weak evidence (inferred from direct assay; inferred from mutant phenotype; inferred from expression pattern). PMID 2443719, 3309351, 6445562
